AMP biosynthesis via salvage pathway in Halalkalibacterium halodurans (strain ATCC BAA-125 / DSM 18197 / FERM 7344 / JCM 9153 / C-125) (Bacillus halodurans)

Class: Purine metabolism

Sub-pathway: AMP from ADP
Step 1 of 1: Adenylate kinase, gene adk (BH0155), UniProt P38372, EC 2.7.4.3
  AMP + ATP = 2 ADP [RHEA:12973]
  Location: Cytoplasm
  Evidence for the pathway: by sequence model

Sub-pathway: AMP from adenine
Step 1 of 1: Adenine phosphoribosyltransferase, gene apt (BH1241), UniProt Q9KDH2, EC 2.4.2.7
  AMP + diphosphate = 5-phospho-alpha-D-ribose 1-diphosphate + adenine [RHEA:16609]
  Location: Cytoplasm
  Evidence for the pathway: by sequence model
